Pathway: adenosylcobalamin biosynthesis
Organism: Chlorobium phaeovibrioides (strain DSM 265 / 1930) (Prosthecochloris vibrioformis (strain DSM 265))

Class: Cofactor biosynthesis

Sub-pathway: adenosylcobalamin from cob(II)yrinate a,c-diamide
Step 7 of 7: Adenosylcobinamide-GDP ribazoletransferase, gene cobS (Cvib_0823), UniProt A4SEC9, EC 2.7.8.26
  alpha-ribazole + adenosylcob(III)inamide-GDP = adenosylcob(III)alamin + GMP + H(+) [RHEA:16049]
  alpha-ribazole 5'-phosphate + adenosylcob(III)inamide-GDP = adenosylcob(III)alamin 5'-phosphate + GMP + H(+) [RHEA:23560]
  Cofactors: Mg(2+)
  Location: Cell inner membrane; Multi-pass membrane protein
  Evidence for the pathway: by sequence model
